MNXR190336: 2-lysophosphatidylethanolamine O-acyl transferase (16:0/16:0)

Reaction: hexadecanoyl-CoA + 1-hexadecanoyl-sn-glycero-3-phosphoethanolamine = 1,2-dihexadecanoyl-sn-glycero-3-phosphoethanolamine + CoA
Mass and charge balanced.

The same reaction in each source database:
- BiGG LPEAT_PALM_PALM_sn2_c (2-lysophosphatidylethanolamine O-acyl transferase (16:0/16:0)): Coenzyme A + Phosphatidylethanolamine (dihexadecanoyl, n-C16:0) = Palmitoyl-CoA (n-C16:0CoA) + 1-Acyl-sn-glycero-3-phosphoethanolamine (n-C16:0)
- Rhea 36007: 1-hexadecanoyl-sn-glycero-3-phosphoethanolamine + hexadecanoyl-CoA = 1,2-dihexadecanoyl-sn-glycero-3-phosphoethanolamine + CoA
